Pathway figure: Survivin regulation
Paper: Survivin-Based Treatment Strategies for Squamous Cell Carcinoma. Andrea Santarelli, et al. Int J Mol Sci. 2018 Apr;19(4):971. PMC5979467, F3
Text mining of the figure suggests these Homo sapiens genes: EGFR, IGF1R, CTNNB1, MDM2, MTOR, CS

Caption: Schematic diagram of survivin regulatory patterns. Survivin expression is associated with aberrant activation of several tyrosine kinase receptors. PI3K-Akt-mTOR pathway and some upstream regulatory receptors (EGFR, HER2, HER3, and IGF-1R) play a key role in survivin homeostasis by upregulating its expression and counteracting the effects of repressors such as p53. Activation of Wnt signaling pathway leads to cytosolic accumulation of β-catenin, which then translocates to the nucleus and upregulates survivin. The Transforming Growth Factor (TGF) signaling pathway downregulates survivin expression through a Smad-dependent mechanism. Among the regulatory patterns that influence survivin expression, Pokemon seems to activate survivin signaling by suppressing the p53 pathway. Furthermore, the nuclear/cytosolic balance of survivin can also be regulated by other molecules, such as miR-495/PHLPP pathway. Green-line arrow: stimulation; red t-bar: inhibition; black-line arrow: translocation of molecules. cS = cytosolic survivin, nS = nuclear survivin.
